Paired mesoderm homeobox protein 1 (gene PRRX1, UniProt P54821, HMDBP10739, locus 1q24); also called Homeobox protein PHOX1, PRX-1, Paired-related homeobox protein 1

Organism: Homo sapiens
Location: Nucleus
General function: Involved in DNA binding
Specific function: Acts as a transcriptional regulator of muscle creatine kinase (MCK) and so has a role in the establishment of diverse mesodermal muscle types. The protein binds to an A/T-rich element in the muscle creatine enhancer
Domains: Homeobox (PF00046), OAR (PF03826)

Associated metabolites:
Creatine

Gene Ontology:
Component: nucleus; intracellular membrane-bounded organelle; membrane-bounded organelle; organelle
Function: transcription regulator activity; nucleic acid binding; dna binding; sequence-specific dna binding; sequence-specific dna binding transcription factor activity; binding
Process: multicellular organismal development; multicellular organismal process; biological regulation; regulation of biological process; regulation of metabolic process; regulation of macromolecule metabolic process; regulation of gene expression; regulation of transcription; regulation of transcription, dna-dependent

References:
PMID 15489334, PMID 16710414, PMID 19054851, PMID 1509260